Regulated operon: gsiB
Organism: Bacillus subtilis 168
Source: DBTBS 4.1

Genes
Genes Synonyms Direction Genome position Function COG ID
gsiB
+ 494506..494877 COG3729R

Operon evidence: hybrid formation with RNA probes
Reference: Mueller JP, et al. (1992)

Promoters

Binding factor Regulation Location Absolute position Binding seq.(cis-element) Experimental evidence
SigB Promoter -38:+4 494441..494482 TGTTTGTTTAAAAGAATTGTGAGCGGGAATACAACAACCAAC Maul B, et al. (1995): HB PE DB
Mueller JP, et al. (1992): PE RG NB
Voelker U, et al. (1994): 2D PAGE, HB

Terminator

Terminator sequence Absolute position Position from stop codon Free energy [kcal/mol] Downstream of
AAAAAGCGATCCGGCACATCAGCTGGATCGCTTTTTTTTGGAATCT
     >>>>>>>>>>      <<<<<<<<<<
494915..494940
38..63
-20.7
gsiB
